Pathway figure: Metatranscriptomic Analyses Unravel Dynamic Changes in the Microbial and Metabolic Transcriptional Profiles in Artisanal Austrian Hard-Cheeses During Ripening
Paper: Metatranscriptomic Analyses Unravel Dynamic Changes in the Microbial and Metabolic Transcriptional Profiles in Artisanal Austrian Hard-Cheeses During Ripening. Narciso Martín Quijada, et al. Front Microbiol. 2022;13:813480. PMC8921697, F3

Caption: Metabolism of sulfur-containing amino acids. The different compounds that are generated in each metabolic pathway are showed and those harboring important organoleptic properties for cheese are colored in orange. The different metabolic pathways can be followed according to the corresponding arrows. Between every pair of compounds, the genes involved in such reactions are shown with their KEGG orthologue (KO) name. TPM values of each gene are shown as colored diamonds next to their corresponding KO name, which is colored in blue or green if significant transcription was identified for such KO day 30 or 90, respectively (p < 0.05). Next to the KO names, the horizontal bar-plots represent the percentage of transcripts for that KO and ripening time that was associated with the different taxa.
